Coenzyme A biosynthesis in Streptococcus pneumoniae (strain JJA)

Class: Cofactor biosynthesis

Sub-pathway: CoA from (R)-pantothenate
Step 1 of 5: Pantothenate kinase, gene coaA (SPJ_0776), UniProt C1CDI6, EC 2.7.1.33
  (R)-pantothenate + ATP = (R)-4'-phosphopantothenate + ADP + H(+) [RHEA:16373]
  Location: Cytoplasm
  Evidence for the pathway: by sequence model
Step 4 of 5: Phosphopantetheine adenylyltransferase, gene coaD (SPJ_1962), UniProt C1CGQ1, EC 2.7.7.3
  (R)-4'-phosphopantetheine + ATP + H(+) = 3'-dephospho-CoA + diphosphate [RHEA:19801]
  Cofactors: Mg(2+)
  Location: Cytoplasm
  Function: Reversibly transfers an adenylyl group from ATP to 4'-phosphopantetheine, yielding dephospho-CoA (dPCoA) and pyrophosphate.
  Evidence for the pathway: by sequence model
